PRCC (papillary renal cell carcinoma (translocation-associated))
Signalling relations curated in SPIKE. Organism: Homo sapiens.

- Upstream: MYC activates (+) PRCC by transcription regulation. MYC putative target genes [Zeller 2006, PMID 17093053]
- Upstream: ATR regulates (effect not stated) PRCC by phosphorylation. Stokes et al (Comb Lab) [Stokes 2007, PMID 18077418]
- Interacts with: SF3A2 [PMID 17332742]